Pathway figure: N-terminal acetylation and lysine acetylation
Paper: Targeting the acetylation signaling pathway in cancer therapy. Fabin Dang, et al. Semin Cancer Biol. ;85:209-218. PMC8423867, F3
Text mining of the figure suggests these Homo sapiens genes: HAT1, ELP3, ATF2, CLOCK, TAF1, ESCO1, ESCO2, CIITA, CDY1, MCM3AP, HDAC1, HDAC2, HDAC5, HDAC6, HDAC3, HDAC8, HDAC7, HDAC10, SIRT1, SIRT2, SIRT3, SIRT4, SIRT5, SIRT6, SIRT7
Text mining of the figure suggests these Mus musculus genes: Hat1, Elp3, Atf2, Clock, Taf1, Esco1, Esco2, Ciita, Mcm3ap, Hdac1, Hdac2, Hdac5, Hdac3, Hdac8, Hdac7, Hdac9, Hdac10, cod, Sirt1, Sirt2, Sirt3, Sirt4, Sirt5, Sirt6, Sirt7

Caption: N-terminal acetylation is catalyzed by a set of enzyme complexes, named N-terminal acetyltransferases (NATs) and it is deemed as irreversible. Lysine acetylation represents an enzymatic reaction by which the lysine residues of the target protein are acetylated by lysine acetyltransferases (KATs). It is usually reversible and the acetyl group can be removed by histone deacetylases (HDACs and SIRTs). The well-defined NATs, KATs and histone deacetylases, as well as their subcellular localization have been summarized and indicated in the Figure.
